An enzyme

[Reaction]
- geranyl diphosphate = (+)-sabinene + diphosphate

[Reactions in KEGG]
- Geranyl diphosphate <=> (+)-Sabinene + Diphosphate (R09966)

[Substrates]
- geranyl diphosphate

[Products]
- (+)-sabinene; diphosphate

The enzyme described above: (+)-sabinene synthase
EC 4.2.3.110
Class: Lyases > Carbon-oxygen lyases > Acting on phosphates
Systematic name: geranyl-diphosphate diphosphate-lyase [cyclizing, (+)-sabinene-forming]
Also called: SS

[Comment]
- Isolated from Salvia officinalis (sage). The recombinant enzyme gave 63% (+)-sabinene, 21% gamma-terpinene, and traces of other monoterpenoids. See EC 4.2.3.114 gamma-terpinene synthase.

[Orthologs]
- (+)-sabinene/gamma-terpinene synthase (SS, K21939)

[History]
- EC 4.2.3.110 created 2012

[References]
- Wise ML et al. Monoterpene synthases from common sage (Salvia officinalis). cDNA isolation, characterization, and functional expression of (+)-sabinene synthase, 1,8-cineole synthase, and (+)-bornyl diphosphate synthase. J Biol Chem 273:14891-9 (1998) PMID:9614092
- Peters RJ and Croteau RB. Alternative termination chemistries utilized by monoterpene cyclases: chimeric analysis of bornyl diphosphate, 1,8-cineole, and sabinene synthases. Arch Biochem Biophys 417:203-11 (2003) PMID:12941302
